A drug

Properties:
Formula: C12H13N3O4
Exact mass: 263.0906
Mol weight: 263.25

Efficacy:
Antibacterial (veterinary)

Name of this drug: Olaquindox (INN)
KEGG drug D08292
Also called: Olaquindox [veterinary] (TN)

Classification:
Antimicrobials > Antibacterials > Nucleic acid synthesis inhibitor > Other quinolone

Comment:
Quinoxalin
DNA synthesis inhibitor

Cross-references:
CAS: 23696-28-8
PubChem: 96024979
LigandBox: D08292
